Organism: Homo sapiens

Steps in order, forming a cycle whose starting point here is arbitrary:

1. FA anion picks up a proton
H+ [mitochondrial intermembrane space] + Fatty Acid anion "head-out" [mitochondrial inner membrane] -> Fatty Acid "head-out" [mitochondrial inner membrane]
At the beginning of this reaction, 1 molecule of 'H+', and 1 molecule of 'Fatty Acid anion "head-out"' are present. At the end of this reaction, 1 molecule of 'Fatty Acid "head-out"' is present.
This reaction takes place in the 'mitochondrial inner membrane'.
Where:
  Fatty Acid anion "head-out" = fatty acid anion
  Fatty Acid "head-out" = fatty acid
PMID: 8576230, 11709078
Follows, from another pathway: NADH enters the respiratory chain at Complex I; Electron transfer from ubiquinol to cytochrome c of complex III; Electron transfer from reduced cytochrome c to molecular oxygen
Followed by: step 2

2. FA spontaneously flip-flops back to the matrix side
Fatty Acid "head-out" -> Fatty Acid "head-in"
Compartment: mitochondrial inner membrane
At the beginning of this reaction, 1 molecule of 'Fatty Acid "head-out"' is present. At the end of this reaction, 1 molecule of 'Fatty Acid "head-in"' is present.
This reaction takes place in the 'mitochondrial inner membrane'.
Where:
  Fatty Acid "head-in" = fatty acid
PMID: 8576230, 11709078
Followed by: step 3

3. The proton is delivered to the matrix side
Fatty Acid "head-in" [mitochondrial inner membrane] -> Fatty Acid anion "head-in" [mitochondrial inner membrane] + H+ [mitochondrial matrix]
At the beginning of this reaction, 1 molecule of 'Fatty Acid "head-in"' is present. At the end of this reaction, 1 molecule of 'H+', and 1 molecule of 'Fatty Acid anion "head-in"' are present.
This reaction takes place in the 'mitochondrial inner membrane'.
Where:
  Fatty Acid anion "head-in" = fatty acid anion
PMID: 8576230, 11709078
Followed by: step 4

4. FA anion diffuses laterally to UCP
UCP dimer + Fatty Acid anion "head-in" -> FA anion:UCP dimer "head-in" complex
Compartment: mitochondrial inner membrane
A FA anion diffuses laterally within the membrane towards UCP. The membrane potential drives the FA anion to an energy well halfway up on UCP. The electric field created by the redox-linked proton ejection drives the head group to the energy well.
Where:
  UCP dimer = complex of 2 UCP
  UCP = any of UCP1, UCP2, UCP3, SLC25A27, SLC25A14
  FA anion:UCP dimer "head-in" complex = complex of UCP dimer, Fatty Acid anion "head-in"
PMID: 8576230, 11709078
Followed by: step 5

5. FA anion flip-flops to the opposite surface
FA anion:UCP dimer "head-in" complex -> FA anion:UCP dimer "head-out" complex
Compartment: mitochondrial inner membrane
Catalysed by: FA anion:UCP dimer "head-in" complex, monoatomic anion transmembrane transporter activity (active unit: UCP dimer)
The FA anion which was facing the matrix side of the inner mitochondrial membrane now flip-flops over to the intermembrane space-side of the membrane.
Where:
  FA anion:UCP dimer "head-out" complex = complex of UCP dimer, Fatty Acid anion "head-out"
PMID: 8576230, 11709078
Followed by: step 6

6. The FA anion diffuses away laterally from UCP
FA anion:UCP dimer "head-out" complex -> UCP dimer + Fatty Acid anion "head-out"
Compartment: mitochondrial inner membrane
At the beginning of this reaction, 1 molecule of 'FA anion:UCP dimer "head-out" complex' is present. At the end of this reaction, 1 molecule of 'UCP dimer', and 1 molecule of 'Fatty Acid anion "head-out"' are present.
This reaction takes place in the 'mitochondrial inner membrane' (Garlid et al. 1996).
PMID: 8576230, 8626410
Followed by: step 1, step 4

Participating genes (5): SLC25A14, SLC25A27, UCP1, UCP2, UCP3

These steps make up the pathway: The fatty acid cycling model
Reactome R-HSA-167826; GO: proton transmembrane transport (GO:1902600)

Parent pathway: Mitochondrial Uncoupling

The "fatty acid cycling" hypothesis proposes that protonated fatty acids flip-flop in the membrane and deliver a proton to the matrix side. UCP1 catalyses the return of the fatty acid anion to the cytosolic side of the membrane, resulting in net proton transport catalysed by the protein.
PMID: 8576230, 10653472, 9821950